Curated chemical-gene interactions, Comparative Toxicogenomics Database
Organism: Homo sapiens

The compound results in increased expression of protein:
- HRH2 (PMID 9681472)

Interactions in context:
- the compound binds to and results in decreased activity of HRH2 protein (PMID 9681472)
- the compound binds to and results in increased activity of HRH2 protein (PMID 9681472)
- the compound inhibits the reaction [[Cyclic AMP binds to and results in decreased activity of HRH2 protein] which results in decreased abundance of Cimetidine] (PMID 9681472)
- the compound inhibits the reaction [[Cyclic AMP binds to and results in increased activity of HRH2 protein] which results in increased abundance of Histamine] (PMID 9681472)
- the compound inhibits the reaction [Histamine binds to and results in increased activity of HRH2 protein] (PMID 9681472)

Compound: Burimamide (MeSH D002049)
